Relations of Homo sapiens DCAF13 in Comparative Toxicogenomics Database, through Pathway Commons
Pathway Commons computed the links between genes from records about chemicals. Many just mean that two genes share a chemical or a treatment in the cited papers.

DCAF13 is affected by 17beta-estradiol [PMID 31614463]; CGP 52608 [PMID 28238834]; Copper [PMID 20971185, 24690739]; acrolein [PMID 32699268]; aflatoxin B1 [PMID 27153756]; all-trans-retinoic acid [PMID 23724009, 33167477]; alpha-pinene [PMID 32699268]; bisphenol A [PMID 37567409]; bortezomib [PMID 20977926]; cyclosporin A [PMID 20106945]; dicrotophos [PMID 28302478]; disulfiram [PMID 24690739]; hydrogen peroxide [PMID 20044591]; kojic acid [PMID 16595896]; lead(0) [PMID 28903495]; methyl methanesulfonate [PMID 23649840]; nickel atom [PMID 25583101]; ozone [PMID 32699268]; paracetamol [PMID 21420995, 22230336]; ribonucleotide; silicon dioxide [PMID 25895662]; thimerosal [PMID 27188386]; valproic acid [PMID 17292431, 25979313, 29154799]; volatile organic compound [PMID 32699268].
DCAF13 is in a complex with RORA.